One subsystem of iIT341, a genome-scale metabolic model of Helicobacter pylori 26695: 1 reaction and 2 genes.

reaction | equation | compartment | EC | gene rule | PMID
Anthranilate synthase 2 | Chorismate + Ammonium → Anthranilate + H2O + H+ + Pyruvate | cytosol | 4.1.3.27 | HP1282 and HP1281 | -

Genes: HP1282, HP1281

Subsystem: Chorismate Metabolism